Host and HBV Interactions and Their Potential Impact on Clinical Outcomes
Host and HBV Interactions and Their Potential Impact on Clinical Outcomes. Alexis Jose-Abrego, et al. Pathogens. 2023 Sep;12(9):1146. PMC10535809, F2

Immune response during HBV infection. (A) Cytokine-mediated hepatocyte death: (1) In this process, HBV cccDNA generates multiple RNA lineages. (2) These RNAs are transported to the cytoplasm to synthesize viral antigens, including core (HBsAg), surface (HBsAg), and e antigens (HBeAg). (3) Proteasomes cleave these antigens, creating peptides recognized by pattern recognition receptors. (5–7) Activation of these receptors triggers interferon transcription and translation pathways. (8–10) Secreted interferons activate resident phagocytes and natural killer cells (NK cells). (4) CD8 lymphocytes (CD8 T cells) can be activated by the major histocompatibility complex class I (MHC-I), specifically human leukocyte antigen-A2 (HLA-A2) subtype, presenting the peptides produced by the proteasome. (11) Immune cells produce cytokines that initiate apoptosis through cytoplasmic and nuclear pathways. (12) The nuclear pathway starts with perforin release, forming channels in the cell membrane for granzymes to enter the cytoplasm. Granzymes affect mitochondria, generating reactive oxygen species (ROS). (13) Elevated ROS levels trigger the release of the SET complex from the endoplasmic reticulum. (14) The SET complex contains endonuclease domains, facilitating DNA cleavage in the nucleus to aid apoptosis. (15) The cytoplasmic pathway is mainly initiated by the interaction between the soluble Fas ligand (SFasL) and Fas surface receptor (Fas) in the serum. This interaction involves recruiting adapter proteins like Fas-associated death domain (FADD). FADD then activates caspase-8, which activates downstream effector caspases, including caspase-3. (16) Caspases target specific proteins, called apoptotic substrates, which lead to cellular dismantling. (B) Viral particle neutralization in the bloodstream: (1) Viruses released from infected hepatocytes are captured and processed by bloodstream phagocytes. (2) Processed peptides are presented by MHC-class II to CD4 T cells, resulting in IL-21 release. (3–5) IL-21 induces B cell differentiation into plasma cells, producing primary antibodies against HBV infection. Abbreviations: IgM anti-HBc: immunoglobulin M antibodies against hepatitis B core antigen. IgG anti-HBc: immunoglobulin G antibodies against hepatitis B core antigen. IgG anti-HBs: immunoglobulin G antibodies against hepatitis B surface antigen. IgG anti-HBe: immunoglobulin G antibodies against hepatitis B e antigen.

Possible Homo sapiens genes, matched automatically to the figure's text: FAS, SET, CD4
